Curated chemical-gene interactions, Comparative Toxicogenomics Database
Organism: Canis lupus familiaris

The compound deficiency results in increased activity of protein modified form:
- KNG1 (PMID 10805402)

Interactions in context:
- [Nitroprusside results in increased abundance of the compound] which results in increased expression of WT1 mRNA (PMID 21443142)

Effects on cell and tissue processes:
- the compound affects apoptotic process, in Dentate Gyrus, Neurons (PMID 9436549)
- the compound deficiency inhibits the reaction [Adenosine Triphosphate results in increased vasodilation], in Coronary Vessels, Arteries (PMID 9369346)
- the compound promotes the reaction [Testosterone results in increased vasodilation], in Coronary Vessels (PMID 8921808)

Compound: Nitric Oxide (MeSH D009569)
